Organism: Homo sapiens
Source: UniProt family, family

Members (2):
- PGP, PUDP

Category: HAD-like hydrolase superfamily, CbbY/CbbZ/Gph/YieH